RPS13P2 (Homo sapiens): relations recorded in Comparative Toxicogenomics Database
Pathway Commons computed the links between genes from records about chemicals. Many just mean that two genes share a chemical or a treatment in the cited papers.

RPS13P2 has its expression controlled by NAT10 [PMID 35877022].
RPS13P2 is affected by chloropicrin [PMID 26352163].